MNXR179292: 6PGLUCONOLACT-RXN

Reaction: 6-phospho-D-glucono-1,5-lactone = 6-phospho-D-gluconate
Not balanced or not checked.

The same reaction in each source database:
- ModelSEED rxn30593 (6PGLUCONOLACT-RXN; reac_135): 6-phospho-D-glucono-1-5-lactone = 6-Phospho-D-gluconate
